Reaction: 1-Acyl-glycerone-3-phosphate:long-chain-alcohol O-3-phospho-2-oxopropanyltransferase
KEGG reaction R04311

[Equation]
Acylglycerone phosphate + Long-chain alcohol <=> O-Alkylglycerone phosphate + Long-chain acid anion

[Compounds]
  Long-chain alcohol (C00339, CH3OR)
  Long-chain acid anion (C03129, C3H4O2R(C2H4)n)
  Acylglycerone phosphate (C03372, C4H6O7PR)
  O-Alkylglycerone phosphate (C03715, C3H6O6PR)

[Substrate-product pairs]
  Long-chain acid anion / Acylglycerone phosphate (RC00020)
  Acylglycerone phosphate / O-Alkylglycerone phosphate (RC02886)

[Pathways]
  Ether lipid metabolism (map00565)
  Metabolic pathways (map01100)

[Enzymes]
  alkylglycerone-phosphate synthase (EC 2.5.1.26)

[Orthologs]
  alkyldihydroxyacetonephosphate synthase (AGPS, agpS, K00803): human AGPS

[Cross-references]
  RHEA: 36174
